MNXR105738: Y+LAT2 Utilized transport

Reaction: L-leucine (MNXM1106761) [side 1] + L-proline (MNXM114) [side 2] + Na(+) (MNXM27) [side 1] = L-leucine (MNXM1106761) [side 2] + L-proline (MNXM114) [side 1] + Na(+) (MNXM27) [side 2]
Mass and charge balanced. Transport between compartments.
Compounds:
- L-leucine (MNXM1106761; chebi:57427), C6H13NO2, charge 0, SMILES CC(C)C[C@H]([NH3+])C(=O)[O-]
- L-proline (MNXM114; chebi:60039), C5H9NO2, charge 0, SMILES O=C([O-])[C@@H]1CCC[NH2+]1
- Na(+) (MNXM27; chebi:29101), Na, charge 1, SMILES [Na+]

The same reaction in each source database:
- BiGG r1816 (Y+LAT2 Utilized transport): L-Leucine [cytosol] + Sodium [cytosol] + L-Proline [extracellular] = L-Proline [cytosol] + L-Leucine [extracellular] + Sodium [extracellular]
- VMH r1816: Sodium [extracellular] + L-leucine [extracellular] + L-proline [cytosol] => Sodium [cytosol] + L-leucine [cytosol] + L-proline [extracellular]
